superpathway of chorismate metabolism

Organism: Saccharomyces cerevisiae S288C
Source: YeastCyc 27.5

Steps:
[3-dehydroquinate biosynthesis I]
1. phosphoenolpyruvate + D-erythrose 4-phosphate + H2O => 3-deoxy-D-arabino-heptulosonate 7-phosphate + phosphate (EC 2.5.1.54; DAHPSYN-RXN)
   enzyme: 3-deoxy-7-phosphoheptulonate synthase, encoded by ARO4 (YBR249C)
   enzyme: 3-deoxy-D-arabine-heptulosonate-7-phosphate synthase, encoded by ARO3 (YDR035W)
2. 3-deoxy-D-arabino-heptulosonate 7-phosphate => phosphate + 3-dehydroquinate (EC 4.2.3.4; 3-DEHYDROQUINATE-SYNTHASE-RXN)
   enzyme: 3-dehydroquinate synthase, encoded by ARO1 (YDR127W); evidence: experimental, PMID 6355828
[chorismate biosynthesis from 3-dehydroquinate]
3. 3-dehydroquinate => H2O + 3-dehydroshikimate (EC 4.2.1.10; 3-DEHYDROQUINATE-DEHYDRATASE-RXN)
   enzyme: 3-dehydroquinate dehydratase, encoded by ARO1 (YDR127W); evidence: experimental, PMID 6355828
4. H+ + 3-dehydroshikimate + NADPH => NADP+ + shikimate (EC 1.1.1.25; SHIKIMATE-5-DEHYDROGENASE-RXN)
   enzyme: shikimate dehydrogenase, encoded by ARO1 (YDR127W); evidence: experimental, PMID 6355828
5. shikimate + ATP => H+ + shikimate 3-phosphate + ADP (EC 2.7.1.71; SHIKIMATE-KINASE-RXN)
   enzyme: shikimate kinase, encoded by ARO1 (YDR127W); evidence: experimental, PMID 6355828
6. shikimate 3-phosphate + phosphoenolpyruvate => 5-enolpyruvoyl-shikimate 3-phosphate + phosphate (EC 2.5.1.19; 2.5.1.19-RXN)
   enzyme: 3-phosphoshikimate 1-carboxyvinyltransferase, encoded by ARO1 (YDR127W); evidence: experimental, PMID 6355828
7. 5-enolpyruvoyl-shikimate 3-phosphate => phosphate + chorismate (EC 4.2.3.5; CHORISMATE-SYNTHASE-RXN)
   enzyme: chorismate synthase, encoded by ARO2 (YGL148W)
[4-aminobenzoate biosynthesis]
8. L-glutamine + chorismate => 4-amino-4-deoxychorismate + L-glutamate (EC 2.6.1.85; PABASYN-RXN)
   enzyme: aminodeoxychorismate synthase, encoded by ABZ1 (YNR033W)
9. 4-amino-4-deoxychorismate => H+ + 4-aminobenzoate + pyruvate (EC 4.1.3.38; ADCLY-RXN)
   enzyme: aminodeoxychorismate lyase, encoded by ABZ2 (YMR289W)
[tetrahydrofolate biosynthesis]
10. 4-aminobenzoate + (7,8-dihydropterin-6-yl)methyl diphosphate => 7,8-dihydropteroate + diphosphate (EC 2.5.1.15; H2PTEROATESYNTH-RXN)
   enzyme: dihydro-6-hydroxymethylpterin pyrophosphokinase, encoded by FOL1 (YNL256W)
11. L-glutamate + 7,8-dihydropteroate + ATP => H+ + 7,8-dihydrofolate monoglutamate + phosphate + ADP (EC 6.3.2.12; DIHYDROFOLATESYNTH-RXN)
   enzyme: dihydrofolate synthase, encoded by FOL3 (YMR113W)
12. a 7,8-dihydrofolate + NADPH + H+ => a tetrahydrofolate + NADP+ (EC 1.5.1.3; DIHYDROFOLATEREDUCT-RXN)
   enzyme: dihydrofolate reductase, encoded by DFR1 (YOR236W)
[L-tryptophan biosynthesis]
13. chorismate + L-glutamine => H+ + anthranilate + L-glutamate + pyruvate (EC 4.1.3.27; ANTHRANSYN-RXN)
   enzyme: anthranilate synthase, encoded by TRP2 (YER090W) + TRP3 (YKL211C)
14. anthranilate + 5-phospho-α-D-ribose 1-diphosphate => N-(5-phosphoribosyl)-anthranilate + diphosphate (EC 2.4.2.18; PRTRANS-RXN)
   enzyme: anthranilate phosphoribosyl transferase, encoded by TRP4 (YDR354W)
15. N-(5-phosphoribosyl)-anthranilate => 1-(o-carboxyphenylamino)-1'-deoxyribulose 5'-phosphate (EC 5.3.1.24; PRAISOM-RXN)
   enzyme: N-(5'-phosphoribosyl)-anthranilate isomerase, encoded by TRP1 (YDR007W)
16. H+ + 1-(o-carboxyphenylamino)-1'-deoxyribulose 5'-phosphate => (1S,2R)-1-C-(indol-3-yl)glycerol 3-phosphate + CO2 + H2O (EC 4.1.1.48; IGPSYN-RXN)
   enzyme: indole-3-glycerol phosphate synthase, encoded by TRP3 (YKL211C)
17. (1S,2R)-1-C-(indol-3-yl)glycerol 3-phosphate => indole + D-glyceraldehyde 3-phosphate (EC 4.1.2.8; RXN0-2381)
   enzyme: tryptophan synthetase, encoded by TRP5 (YGL026C)
18. L-serine + indole => L-tryptophan + H2O (EC 4.2.1.122; RXN0-2382)
   enzyme: tryptophan synthetase, encoded by TRP5 (YGL026C)
[tyrosine biosynthesis]
19. chorismate => prephenate (EC 5.4.99.5; CHORISMATEMUT-RXN)
   enzyme: chorismate mutase, encoded by ARO7 (YPR060C)
20. prephenate + NAD+ => 4-hydroxyphenylpyruvate + CO2 + NADH (EC 1.3.1.12; PREPHENATEDEHYDROG-RXN)
   enzyme: prephenate dehydrogenase, encoded by TYR1 (YBR166C); evidence: experimental, PMID 30771296
21. 4-hydroxyphenylpyruvate + L-glutamate <=> L-tyrosine + 2-oxoglutarate (EC 2.6.1.1, 2.6.1.57, 2.6.1.5, 2.6.1.27; TYROSINE-AMINOTRANSFERASE-RXN)
   enzyme: L-tyrosine:2-oxoglutarate aminotransferase, encoded by ARO8 (YGL202W); cofactors: pyridoxal 5'-phosphate; evidence: experimental, PMID 9491082
[L-phenylalanine biosynthesis I]
22. H+ + prephenate => keto-phenylpyruvate + H2O + CO2 (EC 4.2.1.51; PREPHENATEDEHYDRAT-RXN)
   enzyme: prephenate dehydratase, encoded by PHA2 (YNL316C)
   follows step 19
23. keto-phenylpyruvate + L-glutamate <=> L-phenylalanine + 2-oxoglutarate (EC 2.6.1.1, 2.6.1.57, 2.6.1.27; RXN-10814)
   enzyme: L-phenylalanine:2-oxoglutarate aminotransferase, encoded by ARO8 (YGL202W); cofactors: pyridoxal 5'-phosphate; evidence: experimental, PMID 9491082

Genes (23): ARO4, ARO3, ARO1, ARO2, ABZ1, ABZ2, FOL1, FOL3, DFR1, TRP2, TRP3, TRP4, TRP1, TRP5, ARO7, TYR1, ARO8, PHA2, COQ6, COQ5, CAT5, COQ3, COQ2

Identifier: ALL-CHORISMATE-YEAST-PWY
Sub-pathways: tetrahydrofolate biosynthesis; L-tryptophan biosynthesis; tyrosine biosynthesis; L-phenylalanine biosynthesis I; chorismate biosynthesis; 4-aminobenzoate biosynthesis
Linked pathways: L-serine -> L-serine biosynthesis I; (7,8-dihydropterin-6-yl)methyl diphosphate -> 6-hydroxymethyl-dihydropterin diphosphate biosynthesis I
Evidence: author statement, computational

Summary:
Chorismate is an intermediate in the synthesis of the aromatic amino acids tyrosine, phenylalanine, and tryptophan and the vitamins, p-aminobenzoate and p-hydroxybenzoate. The series of reactions to chorismate, called the shikimate pathway, are common for all of the aforementioned compounds, at which point the pathway branches [PMID 1943992]. One branch proceeds to tryptophan, one to phenylalanine and tyrosine, one to p-aminobenzoate, and one to p-hydroxybenzoate [PMID 1943992].

Aromatic amino acid biosynthesis in S. cerevisiae is controlled by a combination of feedback inhibition, activation of enzyme activity, and regulation of enzyme synthesis [PMID 1943992]. The carbon flow through the pathways is regulated primarily at the initial step and the branching points by the terminal end-products. The initial step of chorismate biosynthesis can be catalyzed by two isoenzymes, one of which (ARO3) is inhibited by phenylalanine, and the other (ARO4) by tyrosine [PMID 1943992]. The first step in the phenylalanine-tyrosine branch is feedback inhibited by tyrosine and activated by tryptophan [PMID 1943992], and the first step in the tryptophan branch is feedback inhibited by tryptophan. The transcriptional activator GCN4 regulates most of the genes encoding for the aromatic amino acid biosynthetic enzymes.
